MFSD5 (Homo sapiens): relations recorded in Comparative Toxicogenomics Database

MFSD5 is affected by 17beta-estradiol [PMID 22574217]; N(alpha)-methyl-L-tryptophan [PMID 31054353]; Silver [PMID 26014281]; Vincristine [PMID 23649840]; atrazine [PMID 22378314]; benzene [PMID 19162166]; benzo[a]pyrene [PMID 20064835, 22228805]; carbamazepine [PMID 25979313]; cisplatin [PMID 19561079, 27392435]; copper(II) sulfate [PMID 19549813]; hydralazine [PMID 17183730]; ivermectin [PMID 32959892]; leflunomide [PMID 28988120]; menadione [PMID 20044591]; methylmercury chloride [PMID 17961207, 28001369]; paracetamol [PMID 21420995, 33387578]; valproic acid [PMID 17183730, 23179753, 29154799].